gga-miR-23b-5p
Gallus gallus, miRTarBase

Content: experimentally tested microRNA to target interactions; genes are those of the organism named

Repressed targets with strong evidence (1):
- IRF1 (interferon regulatory factor 1): Luciferase reporter assay, Next Generation Sequencing (NGS), qRT-PCR, Western blot; PMID 25980475
